Bifunctional aspartokinase/homoserine dehydrogenase 2 (metL, b3940, UniProt P00562); also called Aspartokinase II/homoserine dehydrogenase II, AKII-HDII, Aspartokinase, Homoserine dehydrogenase

Organism: Escherichia coli K-12 MG1655
EC: 2.7.2.4, 1.1.1.3
General function: Involved in cellular amino acid biosynthetic process
Specific function: L-homoserine + NAD(P)(+) = L-aspartate 4- semialdehyde + NAD(P)H

Reactions:
L-Aspartate-semialdehyde + Hydrogen ion + NADPH => NADP + L-Homoserine

Pathways:
Lysine biosynthesis (PW000771); Secondary Metabolites: threonine biosynthesis from aspartate (PW000976); methionine biosynthesis (PW000814); threonine biosynthesis (PW000817); Cysteine and methionine metabolism (ec00270); Glycine, serine and threonine metabolism (ec00260); Lysine biosynthesis (ec00300); Metabolic pathways (eco01100); Microbial metabolism in diverse environments (ec01120); Monobactam biosynthesis (eco00261)

Metabolites:
Adenosine triphosphate; ADP; Hydrogen ion; L-Aspartate-semialdehyde; L-Aspartic acid; L-Aspartyl-4-phosphate; L-Homoserine; NAD; NADH; NADP; NADPH

Gene Ontology:
Function: aspartate kinase activity; binding; catalytic activity; homoserine dehydrogenase activity; NADP or NADPH binding; nucleotide binding; oxidoreductase activity; oxidoreductase activity, acting on CH-OH group of donors; oxidoreductase activity, acting on the CH-OH group of donors, NAD or NADP as acceptor; phosphotransferase activity, carboxyl group as acceptor; transferase activity; transferase activity, transferring phosphorus-containing groups
Process: aspartate family amino acid biosynthetic process; cellular amino acid and derivative metabolic process; cellular amino acid biosynthetic process; cellular amino acid metabolic process; cellular metabolic process; metabolic process; oxidation reduction

References:
PMID 9278503, PMID 16738553, PMID 8346018, PMID 6298218